N-(6-chlorophenoxyhexyl)-N''-cyano-N''-4-pyridylguanidine
Mus musculus, Comparative Toxicogenomics Database, MeSH C401312

Effects on cell and tissue processes:
- N-(6-chlorophenoxyhexyl)-N''-cyano-N''-4-pyridylguanidine results in decreased photoreceptor cell maintenance, in Retina (PMID 25505128)
